Organism: Homo sapiens

Complexes listed under this subunit:
1. [this subunit] x2 [PDB; PDB:1y7q]

Subunit: ZNF174